Organism: Homo sapiens
Source: Surfaceome, subclasses

Members (6):
- ADCY2, ADCY3, ADCY5, ADCY6, ADCY7, ADCY9

Category: 4.6.1